Candidate Caenorhabditis elegans genes, from OCR of the figure and alias matching: sam-10, ldb-1, prk-2

Caption: Model of SAM-10 signaling pathway. SAM-10 is translocated into the nucleus in an LDB-1-dependent manner. In the nucleus, SAM-10 regulates PLM synaptic differentiation and neurite branch positioning, presumably by regulating gene expression. SAM-10 regulation of synaptic differentiation is mediated at least partially by suppressing prk-2 transcription.
Paper: Regulation of C. elegans presynaptic differentiation and neurite branching via a novel signaling pathway initiated by SAM-10. Qun Zheng, et al. Development. 2011 Jan 1;138(1):87-96. PMC2998167, F7
Pathway figure: Model of SAM-10 signaling pathway
